Curated chemical-gene interactions, Comparative Toxicogenomics Database
Organism: Homo sapiens

Interactions in context:
- the compound inhibits the reaction [substance P, Sar(9)-Met(O2)(11)- results in increased activity of TACR1 protein] (PMID 31323226)

Effects on cell and tissue processes:
- the compound inhibits the reaction [[substance P, Sar(9)-Met(O2)(11)- results in increased activity of TACR1 protein] which results in increased positive regulation of phospholipase C-activating G protein-coupled receptor signaling pathway], in CHO Cells (PMID 31323226)

Compound: 3-((3,5-bis(trifluoromethyl)phenyl)methyloxy)-2-phenylpiperidine (MeSH C103788)
